Caption: Pathways in response to acid-Al ions based on KEGG analysis. Overview of the combinations of the phenylpropanoid biosynthesis, phenylalanine metabolism, and flavonoid biosynthesis pathways in response to acid-Al ions based on KEGG analysis. Nineteen genes were differentially expressed in response to acid-Al ions. Hierarchical clustering of the results of the correlation coefficient analysis was shown in the lower right corner. The divided groups were marked by different shapes and color icons, which were also marked in the metabolic pathway. High positive correlation coefficient with genes in the divided groups were shown near the image of the hierarchical clustering analysis and also marked in the light shadow zone of the metabolic pathway.
Paper: Gene Expression Analysis of Alfalfa Seedlings Response to Acid-Aluminum. Peng Zhou, et al. Int J Genomics. 2016;2016:2095195. PMC5198156, F7
Pathway figure: Pathways in response to acid-Al ions based on KEGG analysis
